Equation: (cis-1,4-isoprene)(n) + O2 = (4Z,8Z)-4,8-dimethyl-12-oxotrideca-4,8-dienal + (cis-1,4-isoprene)(n-3)
Left side:
- (cis-1,4-isoprene)(n): POLYMER:14414; formula H2(C5H8)n, charge (0)(0)n; polymer of CHEBI:53406
- O2 [dioxygen]: CHEBI:15379; formula O2, charge 0; SMILES O=O
Right side:
- (4Z,8Z)-4,8-dimethyl-12-oxotrideca-4,8-dienal: CHEBI:139337; formula C15H24O2, charge 0; SMILES CC(=O)CC/C=C(/C)CC/C=C(/C)CCC=O
- (cis-1,4-isoprene)(n-3): POLYMER:14554; formula H2(C5H8)n-3, charge (0)(0)n-3; polymer of CHEBI:53406
Status: approved, chemically balanced.

Literature: PMID:15574940, PMID:23922395, PMID:24907333, PMID:12855168, PMID:15870336

Enzyme classification: EC 1.13.11.85, exo-cleaving rubber dioxygenase
Cross-references: MetaCyc RXN-19029; KEGG R11999
Rhea entry RHEA:55920.
